Cofactor and Prosthetic Group Biosynthesis in Escherichia coli BL21(DE3) (part 2 of 2)
Subsystem of iEC1356_Bl21DE3, a genome-scale metabolic model of Escherichia coli BL21(DE3). It holds 224 reactions and 178 genes.
The model file names no subsystems; reactions are grouped by the subsystem or pathway that their identifiers have in BiGG, VMH, KEGG or MetaCyc, so a group may be only a fragment of its pathway.

reaction | equation | compartment | EC | gene rule | PMID
PPPGO: Protoporphyrinogen oxidase (aerobic) | 1.5 O2 + Protoporphyrinogen IX → 3 H2O + Protoporphyrin | cytosol | 1.3.3.4 | hemG | -
PPPGO3: Protoporphyrinogen oxidase (anaerobic) | 3 Fumarate + Protoporphyrinogen IX → Protoporphyrin + 3 Succinate | cytosol | 1.3.3.4 | hemG | -
CPPPGO2: Oxygen Independent coproporphyrinogen-III oxidase | 2 S-Adenosyl-L-methionine + Coproporphyrinogen III → 2 CO2 + 2 5'-Deoxyadenosine + 2 L-Methionine + Protoporphyrinogen IX | cytosol | 1.3.98.3, 1.3.99.22 | ECD_RS19650 | -
GLUCYS: Gamma-glutamylcysteine synthetase | ATP + L-Cysteine + L-Glutamate → ADP + Gamma-L-Glutamyl-L-cysteine + H+ + Phosphate | cytosol | 6.3.2.2 | ECD_RS13245 | -
GTHS: Glutathione synthetase | ATP + Gamma-L-Glutamyl-L-cysteine + Glycine → ADP + Reduced glutathione + H+ + Phosphate | cytosol | 6.3.2.3 | ECD_RS14510 | -
FALGTHLs: Formaldehyde glutathione ligase (spontaneous) | Formaldehyde + Reduced glutathione ⇌ Hydroxymethylglutathione | cytosol | 4.4.1.22 | none (spontaneous) | -
FALDH2: Formaldehyde dehydrogenase | Hydroxymethylglutathione + Nicotinamide adenine dinucleotide ⇌ S-Formylglutathione + H+ + Nicotinamide adenine dinucleotide - reduced | cytosol | 1.1.1.284 | ECD_RS01635 | -
SFGTHi: S-Formylglutathione hydralase | S-Formylglutathione + H2O → Formate + Reduced glutathione + H+ | cytosol | 3.1.2.12 | ECD_RS10810 or ECD_RS01630 | -
GTHOr: Glutathione oxidoreductase | Oxidized glutathione + H+ + Nicotinamide adenine dinucleotide phosphate - reduced ⇌ 2 Reduced glutathione + Nicotinamide adenine dinucleotide phosphate | cytosol | 1.8.1.7 | ECD_RS17480 | -
OHPBAT: O-Phospho-4-hydroxy-L-threonine:2-oxoglutarate aminotransferase | L-Glutamate + 2-Oxo-3-hydroxy-4-phosphobutanoate ⇌ 2-Oxoglutarate + O-Phospho-4-hydroxy-L-threonine | cytosol | 2.6.1.52 | ECD_RS04840 | -
SEPHCHCS: 2-succinyl-5-enolpyruvyl-6-hydroxy-3-cyclohexene-1-carboxylate synthase | 2-Oxoglutarate + H+ + Isochorismate → 2-succinyl-5-enolpyruvyl-6-hydroxy-3-cyclohexene-1-carboxylate + CO2 | cytosol | 2.2.1.9 | ECD_RS11365 | -
SHCHCS3: 2-succinyl-6-hydroxy-2,4-cyclohexadiene 1-carboxylate synthase | 2-succinyl-5-enolpyruvyl-6-hydroxy-3-cyclohexene-1-carboxylate → 2-Succinyl-6-hydroxy-2,4-cyclohexadiene-1-carboxylate + Pyruvate | cytosol | 4.2.99.20 | ECD_RS11360 | -
4HTHRS: 4-Hydroxy-L-threonine synthase | H2O + O-Phospho-4-hydroxy-L-threonine → 4-Hydroxy-L-threonine + Phosphate | cytosol | 4.2.3.1 | ECD_RS00020 | -
AMPMS2: 4-amino-2-methyl-5-phosphomethylpyrimidine synthetase | 5-amino-1-(5-phospho-D-ribosyl)imidazole + H2O + Nicotinamide adenine dinucleotide → 4-Amino-2-methyl-5-phosphomethylpyrimidine + 2 Formate + 3 H+ + Nicotinamide adenine dinucleotide - reduced | cytosol | - | ECD_RS20335 | -
PMPK: Phosphomethylpyrimidine kinase | 4-Amino-2-methyl-5-phosphomethylpyrimidine + ATP → 2-Methyl-4-amino-5-hydroxymethylpyrimidine diphosphate + ADP | cytosol | 2.7.4.7 | ECD_RS10555 | -
2MAHMP: 2-Methyl-4-amino-5-hydroxymethylpyrimidine diphosphatase | 2-Methyl-4-amino-5-hydroxymethylpyrimidine diphosphate + H2O → 4-Amino-2-methyl-5-phosphomethylpyrimidine + H+ + Phosphate | cytosol | - | ECD_RS02085 or ECD_RS06025 | -
ASP1DC: Aspartate 1-decarboxylase | L-Aspartate + H+ → Beta-Alanine + CO2 | cytosol | 4.1.1.15, 4.1.1.11 | ECD_RS00680 | -
PANTS: Pantothenate synthase | Beta-Alanine + ATP + (R)-Pantoate → AMP + H+ + (R)-Pantothenate + Diphosphate | cytosol | 6.3.2.1 | ECD_RS00690 | -
PNTK: Pantothenate kinase | ATP + (R)-Pantothenate → D-4'-Phosphopantothenate + ADP + H+ | cytosol | 2.7.1.33 | ECD_RS20230 | -
PPNCL2: Phosphopantothenate-cysteine ligase | D-4'-Phosphopantothenate + CTP + L-Cysteine → N-((R)-4-Phosphopantothenoyl)-L-cysteine + CMP + H+ + Diphosphate | cytosol | 6.3.2.5 | ECD_RS18270 | -
PPCDC: Phosphopantothenoylcysteine decarboxylase | N-((R)-4-Phosphopantothenoyl)-L-cysteine + H+ → CO2 + Pantetheine 4'-phosphate | cytosol | 4.1.1.36 | ECD_RS18270 | -
PTPATi: Pantetheine-phosphate adenylyltransferase | ATP + H+ + Pantetheine 4'-phosphate → Dephospho-CoA + Diphosphate | cytosol | 2.7.7.3 | ECD_RS18245 | -
DPCOAK: Dephospho-CoA kinase | ATP + Dephospho-CoA → ADP + Coenzyme A + H+ | cytosol | 2.7.1.24 | ECD_RS00540 | -
TPRDCOAS: Triphosphoribosyl-dephospho-CoA synthase | ATP + Dephospho-CoA → 2'-(5''-triphosphoribosyl)-3'-dephospho-CoA + Adenine | cytosol | 2.4.2.52 | citG | -
ASPO5: L-aspartate oxidase | L-Aspartate + Fumarate → H+ + Iminoaspartate + Succinate | cytosol | 1.5.99 | ECD_RS12840 | -
QULNS: Quinolinate synthase | Dihydroxyacetone phosphate + Iminoaspartate → 2 H2O + Phosphate + Quinolinate | cytosol | 2.5.1.72 | ECD_RS03655 | -
NNDPR: Nicotinate-nucleotide diphosphorylase (carboxylating) | 2 H+ + 5-Phospho-alpha-D-ribose 1-diphosphate + Quinolinate → CO2 + Nicotinate D-ribonucleotide + Diphosphate | cytosol | 2.4.2.19 | ECD_RS00570 | -
NNDMBRT: Nicotinate-nucleotide dimethylbenzimidazole phosphoribosyltransferase | 5,6-Dimethylbenzimidazole + Nicotinate D-ribonucleotide → N1-(5-Phospho-alpha-D-ribosyl)-5,6-dimethylbenzimidazole + H+ + Nicotinate | cytosol | 2.4.2.21 | ECD_RS10025 | -
RZ5PP: Alpha-ribazole 5-phosphate phosphatase | N1-(5-Phospho-alpha-D-ribosyl)-5,6-dimethylbenzimidazole + H2O → Phosphate + N1-(alpha-D-ribosyl)-5,6-dimethylbenzimidazole | cytosol | 3.1.3.73 | ECD_RS03070 | -
ADOCBLS: Adenosylcobalamin 5'-phosphate synthase | Adenosine-GDP-cobinamide + N1-(alpha-D-ribosyl)-5,6-dimethylbenzimidazole → Adenosylcobalamin + GMP + H+ | cytosol | 2.7.8.26 | ECD_RS10030 | -
CBLAT: Cob(I)alamin adenosyltransferase | ATP + Cob(I)alamin + H+ ⇌ Adenosylcobalamin + Inorganic triphosphate | cytosol | 2.5.1.17 | ECD_RS06635 | -
CBIAT: Cobinamide adenyltransferase | ATP + Cobinamide + H+ ⇌ Adenosyl cobinamide + Inorganic triphosphate | cytosol | 2.5.1.17 | ECD_RS06635 | -
ADOCBIK: Adenosyl cobinamide kinase | Adenosyl cobinamide + ATP → Adenosyl cobinamide phosphate + ADP + H+ | cytosol | 2.7.1.156 | ECD_RS10035 | -
ACBIPGT: Adenosyl cobinamide phosphate guanyltransferase | Adenosyl cobinamide phosphate + GTP + H+ → Adenosine-GDP-cobinamide + Diphosphate | cytosol | 2.7.7.62 | ECD_RS10035 | -
NAMNPP: Nicotinic acid mononucleotide pyrophosphorylase | ATP + H2O + Nicotinate + 5-Phospho-alpha-D-ribose 1-diphosphate → ADP + Nicotinate D-ribonucleotide + Phosphate + Diphosphate | cytosol | 6.3.4.21 | ECD_RS04965 | -
ASPO6: L-aspartate oxidase | L-Aspartate + O2 → Hydrogen peroxide + H+ + Iminoaspartate | cytosol | 1.4.3.16 | ECD_RS12840 | -
ASPO3: L-aspartate oxidase | L-Aspartate + Ubiquinone-8 → H+ + Iminoaspartate + Ubiquinol-8 | cytosol | - | ECD_RS12840 | -
ASPO4: L-aspartate oxidase | L-Aspartate + Menaquinone 8 → H+ + Iminoaspartate + Menaquinol 8 | cytosol | - | ECD_RS12840 | -
BSORx: Biotin sulfoxide reductase | D-biotin d-sulfoxide + H+ + Nicotinamide adenine dinucleotide - reduced → Biotin + H2O + Nicotinamide adenine dinucleotide | cytosol | - | ECD_RS17780 | -
BSORy: Biotin sulfoxide reductase | D-biotin d-sulfoxide + H+ + Nicotinamide adenine dinucleotide phosphate - reduced → Biotin + H2O + Nicotinamide adenine dinucleotide phosphate | cytosol | 1.-.-.- | ECD_RS17780 | -
CHRPL: Chorismate pyruvate lyase | Chorismate → 4-Hydroxybenzoate + Pyruvate | cytosol | 4.1.3.40 | ECD_RS20585 | -
DHBSH: 2,3-dihydroxybenzoylserine hydrolase | 2,3-dihydroxybenzoylserine + H2O → 2,3-Dihydroxybenzoate + L-Serine | cytosol | - | - | -
DHBD: 2,3-dihydro-2,3-dihydroxybenzoate dehydrogenase | 2,3-Dihydro-2,3-dihydroxybenzoate + Nicotinamide adenine dinucleotide ⇌ 2,3-Dihydroxybenzoate + H+ + Nicotinamide adenine dinucleotide - reduced | cytosol | 1.3.1.28 | ECD_RS02850 | -
DHBS: 2,3-dihydroxybenzoate adenylate synthase | 2,3-Dihydroxybenzoate + ATP + H+ → (2,3-Dihydroxybenzoyl)adenylate + Diphosphate | cytosol | 2.7.7.58 | entE | -
ENTCS: Enterochelin synthase | 3 (2,3-Dihydroxybenzoyl)adenylate + 3 L-seryl-AMP → 6 AMP + Enterochelin + 9 H+ | cytosol | - | ECD_RS02780 | -
SERASr: (L-seryl)adenylate synthase | ATP + H+ + L-Serine ⇌ Diphosphate + L-seryl-AMP | cytosol | - | entF | -
CPMPS: Cyclic pyranopterin monophosphate synthase | GTP + H2O → Cyclic pyranopterin monophosphate + Diphosphate | cytosol | 4.1.99.18 | moaA and ECD_RS04050 | -
DB4PS: 3,4-Dihydroxy-2-butanone-4-phosphate synthase | D-Ribulose 5-phosphate → 3,4-dihydroxy-2-butanone 4-phosphate + Formate + H+ | cytosol | 4.1.99.12 | ECD_RS15160 | -
RBFSa: Riboflavin synthase | 4-(1-D-Ribitylamino)-5-aminouracil + 3,4-dihydroxy-2-butanone 4-phosphate → 6,7-Dimethyl-8-(1-D-ribityl)lumazine + 2 H2O + Phosphate | cytosol | 2.5.1.9, 2.5.1.78 | ECD_RS08565 | -
RBFSb: Riboflavin synthase | 2 6,7-Dimethyl-8-(1-D-ribityl)lumazine → 4-(1-D-Ribitylamino)-5-aminouracil + Riboflavin | cytosol | 2.5.1.9 | ECD_RS01905 | -
FLVR: Flavin reductase | H+ + Nicotinamide adenine dinucleotide phosphate - reduced + Riboflavin → Nicotinamide adenine dinucleotide phosphate + Reduced riboflavin | cytosol | 1.5.1.41, 1.5.1.30 | ECD_RS19535 or (ECD_RS13605 and ECD_RS13610) | -
FLVRx: Flavin reductase (NAD) | H+ + Nicotinamide adenine dinucleotide - reduced + Riboflavin → Nicotinamide adenine dinucleotide + Reduced riboflavin | cytosol | 1.5.1.41, 1.5.1.36 | ECD_RS19535 | -
RBFK: Riboflavin kinase | ATP + Riboflavin → ADP + FMN + H+ | cytosol | 2.7.1.26 | ECD_RS00140 | -
FMNAT: FMN adenylyltransferase | ATP + FMN + H+ → Flavin adenine dinucleotide oxidized + Diphosphate | cytosol | 2.7.7.2 | ECD_RS00140 | -
FMNRx: FMN reductase | FMN + H+ + Nicotinamide adenine dinucleotide - reduced → Reduced FMN + Nicotinamide adenine dinucleotide | cytosol | 1.5.1.41, 1.5.1.42, 1.5.1.36, 1.5.1.39, 1.5.1.- | ECD_RS04995 or ECD_RS19535 | -
FMNRx2: FMN reductase | FMN + H+ + Nicotinamide adenine dinucleotide phosphate - reduced → Reduced FMN + Nicotinamide adenine dinucleotide phosphate | cytosol | 1.5.1.38, 1.5.1.39, 1.5.1.- | ECD_RS19535 or ECD_RS04995 or (ECD_RS13605 and ECD_RS13610) | -
DXYLK: 1-Deoxy-D-xylulose kinase | ATP + 1-deoxy-D-xylulose → ADP + 1-deoxy-D-xylulose 5-phosphate + H+ | cytosol | 2.7.1 | ECD_RS17855 | -
E4PD: Erythrose 4-phosphate dehydrogenase | D-Erythrose 4-phosphate + H2O + Nicotinamide adenine dinucleotide ⇌ 4-Phospho-D-erythronate + 2 H+ + Nicotinamide adenine dinucleotide - reduced | cytosol | 1.2.1.72 | ECD_RS14415 or ECD_RS09175 | -
PERD: Erythronate 4-phosphate (4per) dehydrogenase | 4-Phospho-D-erythronate + Nicotinamide adenine dinucleotide ⇌ H+ + Nicotinamide adenine dinucleotide - reduced + 2-Oxo-3-hydroxy-4-phosphobutanoate | cytosol | 1.1.1.290 | ECD_RS11640 | -
FADRx: FAD reductase | Flavin adenine dinucleotide oxidized + H+ + Nicotinamide adenine dinucleotide - reduced → Flavin adenine dinucleotide reduced + Nicotinamide adenine dinucleotide | cytosol | 1.5.1.37, 1.5.1.36, 1.5.1.45 | ECD_RS19535 | -
FADRx2: FAD reductase | Flavin adenine dinucleotide oxidized + H+ + Nicotinamide adenine dinucleotide phosphate - reduced → Flavin adenine dinucleotide reduced + Nicotinamide adenine dinucleotide phosphate | cytosol | 1.5.1.45, 1.5.1.30 | ECD_RS13605 and ECD_RS13610 | -
GTPDPK: GTP diphosphokinase | ATP + GTP → AMP + Guanosine 3'-diphosphate 5'-triphosphate + H+ | cytosol | 2.7.6.5 | ECD_RS13710 | -
GTPDPDP: Guanosine-5'-triphosphate,3'-diphosphate diphosphatase | Guanosine 3'-diphosphate 5'-triphosphate + H2O → H+ + Phosphate + Guanosine 3',5'-bis(diphosphate) | cytosol | 3.6.1.40, 3.6.1.11 | ECD_RS19115 | -
PPGPPDP: Guanosine-3',5'-bis(diphosphate) 3'-diphosphatase | H2O + Guanosine 3',5'-bis(diphosphate) → GDP + Diphosphate | cytosol | 3.1.7.2 | ECD_RS18325 | -
GDPTPDP: Guanosine 3'-diphosphate 5'-triphosphate 3'-diphosphatase | Guanosine 3'-diphosphate 5'-triphosphate + H2O → GTP + Diphosphate | cytosol | 3.1.7.2 | ECD_RS18325 | -
GTHRDHpp: Glutathione hydralase (periplasmic) | Reduced glutathione + H2O → Cys Gly + L-Glutamate | periplasm | 3.4.19.13 | ECD_RS17195 | -
GTPCI: GTP cyclohydrolase I | GTP + H2O → 2-Amino-4-hydroxy-6-(erythro-1,2,3-trihydroxypropyl)dihydropteridine triphosphate + Formate + H+ | cytosol | 3.5.4.16 | ECD_RS10800 | -
CPH4S: 6-carboxy-5,6,7,8-tetrahydropterin synthase | 2-Amino-4-hydroxy-6-(erythro-1,2,3-trihydroxypropyl)dihydropteridine triphosphate + H2O → Acetaldehyde + 6-carboxy-5,6,7,8-tetrahydropterin + H+ + Inorganic triphosphate | cytosol | 4.1.2.50 | ECD_RS13615 | -
CDGS: 7-deaza-7-carboxyguanine synthase | 6-carboxy-5,6,7,8-tetrahydropterin + H+ → 7-deaza-7-carboxyguanine + Ammonium | cytosol | 4.3.99.3 | - | -
CCGS: 7-cyano-7-carbaguanine synthase | ATP + 7-deaza-7-carboxyguanine + Ammonium → ADP + H2O + H+ + Phosphate + 7-cyano-7-carbaguanine | cytosol | 6.3.4.20 | ECD_RS02075 | -
CDGR: 7-cyano-7-deazaguanine reductase | 3 H+ + 2 Nicotinamide adenine dinucleotide phosphate - reduced + 7-cyano-7-carbaguanine → 2 Nicotinamide adenine dinucleotide phosphate + 7-aminomethyl-7-deazaguanine | cytosol | 1.7.1.13 | ECD_RS13765 | -
DHPTPE: Dihydroneopterin triphosphate 2'-epimerase | 2-Amino-4-hydroxy-6-(erythro-1,2,3-trihydroxypropyl)dihydropteridine triphosphate ⇌ Dihydromonapterin-triphosphate | cytosol | 5.1.99. | ECD_RS11555 | -
DNTPPA: Dihydroneopterin triphosphate pyrophosphatase | 2-Amino-4-hydroxy-6-(erythro-1,2,3-trihydroxypropyl)dihydropteridine triphosphate + H2O → Dihydroneopterin monophosphate + H+ + Diphosphate | cytosol | 3.6.1.67 | ECD_RS00520 or ECD_RS09660 | -
DNMPPA: Dihydroneopterin monophosphate dephosphorylase | Dihydroneopterin monophosphate + H2O → Dihydroneopterin + Phosphate | cytosol | 3.6.1.- | - | -
DHNPTE: Dihydroneopterin epimerase | Dihydroneopterin ⇌ Dihydromonapterin | cytosol | - | folB | -
DHMPTR: Dihydromonapterin reductase | Dihydromonapterin + H+ + Nicotinamide adenine dinucleotide phosphate - reduced → Nicotinamide adenine dinucleotide phosphate + Tetrahydromonapterin | cytosol | - | ECD_RS08270 | -
DHNPA2r_copy1: Dihydroneopterin aldolase reversible | Dihydroneopterin ⇌ 6-hydroxymethyl dihydropterin + Glycolaldehyde | cytosol | 4.1.2.25 | folB | -
HPPK2: 6-hydroxymethyl-dihydropterin pyrophosphokinase | 6-hydroxymethyl dihydropterin + ATP → 6-hydroxymethyl-dihydropterin pyrophosphate + AMP + H+ | cytosol | 2.7.6.3 | ECD_RS00735 | -
DHNPA2r_copy2: Dihydroneopterin aldolase reversible | Dihydroneopterin → 6-hydroxymethyl dihydropterin + Glycolaldehyde | cytosol | 4.1.2.25 | folB | -
GTPCII2: GTP cyclohydrolase II (25drapp) | GTP + 3 H2O → 2,5-Diamino-6-(ribosylamino)-4-(3H)-pyrimidinone 5'-phosphate + Formate + 2 H+ + Diphosphate | cytosol | 3.5.4.25 | ECD_RS06700 | -
DHPPDA2: Diaminohydroxyphosphoribosylaminopryrimidine deaminase (25drapp) | 2,5-Diamino-6-(ribosylamino)-4-(3H)-pyrimidinone 5'-phosphate + H2O + H+ → 5-Amino-6-(5'-phosphoribosylamino)uracil + Ammonium | cytosol | 3.5.4.26 | ECD_RS01900 | -
APRAUR: 5-amino-6-(5-phosphoribosylamino)uracil reductase | 5-Amino-6-(5'-phosphoribosylamino)uracil + H+ + Nicotinamide adenine dinucleotide phosphate - reduced → 5-Amino-6-(5'-phosphoribitylamino)uracil + Nicotinamide adenine dinucleotide phosphate | cytosol | 1.1.1.193 | ECD_RS01900 | -
PMDPHT: Pyrimidine phosphatase | 5-Amino-6-(5'-phosphoribitylamino)uracil + H2O → 4-(1-D-Ribitylamino)-5-aminouracil + Phosphate | cytosol | 3.1.3.104, 3.1.3.- | - | -
GDPDPK: GDP diphosphokinase | ATP + GDP → AMP + H+ + Guanosine 3',5'-bis(diphosphate) | cytosol | 2.7.6.5 | ECD_RS13710 or ECD_RS18325 | -
HETZK: Hydroxyethylthiazole kinase | 4-Methyl-5-(2-hydroxyethyl)-thiazole + ATP → 4-Methyl-5-(2-phosphoethyl)-thiazole + ADP + H+ | cytosol | 2.7.1.50 | ECD_RS10560 | -
HMPK1: Hydroxymethylpyrimidine kinase (ATP) | 4-Amino-5-hydroxymethyl-2-methylpyrimidine + ATP → 4-Amino-2-methyl-5-phosphomethylpyrimidine + ADP + H+ | cytosol | 2.7.1.49 | ECD_RS10555 or pdxK | -
ICHORS_copy1: Isochorismate synthase | Chorismate ⇌ Isochorismate | cytosol | 5.4.4.2 | ECD_RS11370 | -
ICHORT: Isochorismatase | H2O + Isochorismate → 2,3-Dihydro-2,3-dihydroxybenzoate + Pyruvate | cytosol | 3.3.2.1 | ECD_RS02845 | -
ICHORS_copy2: Isochorismate synthase | Chorismate → Isochorismate | cytosol | 5.4.4.2 | ECD_RS02835 | -
LIPATPT: Lipoate-ATP adenylate transferase | ATP + Lipoate → Lipoyl-AMP + Diphosphate | cytosol | 6.3.1.20, 2.7.7.63 | LplA | -
LIPAMPL: Lipoyl-adenylate protein ligase | Lipoyl-AMP → AMP + Lipoate (protein bound) | cytosol | - | LplA | -
LIPOCT: Lipoyl(octanoyl) transferase | H+ + Octanoyl-ACP (n-C8:0ACP) → Acyl carrier protein + Octanoate (protein bound) | cytosol | - | ECD_RS03030 | -
MALCOAMT: Malonyl-CoA methyltransferase | S-Adenosyl-L-methionine + Malonyl CoA → S-Adenosyl-L-homocysteine + Malonyl-CoA methyl ester | cytosol | - | ECD_RS04015 | -
OGMEACPS: 3-Oxo-glutaryl-[ACP] methyl ester synthase | H+ + Malonyl-[acyl-carrier protein] + Malonyl-CoA methyl ester → CO2 + Coenzyme A + 3-Oxo-glutaryl-[acyl-carrier protein] methyl ester | cytosol | - | ECD_RS05795 | -
OGMEACPR: 3-Oxo-glutaryl-[ACP] methyl ester reductase | H+ + Nicotinamide adenine dinucleotide phosphate - reduced + 3-Oxo-glutaryl-[acyl-carrier protein] methyl ester → 3-Hydroxyglutaryl-[acyl-carrier protein] methyl ester + Nicotinamide adenine dinucleotide phosphate | cytosol | - | fabG | -
OGMEACPD: 3-Oxo-glutaryl-[ACP] methyl ester dehydratase | 3-Hydroxyglutaryl-[acyl-carrier protein] methyl ester → Enoylglutaryl-[acyl-carrier protein] methyl ester + H2O | cytosol | 4.2.1.59 | ECD_RS00925 | -
EGMEACPR: Enoylglutaryl-[ACP] methyl ester reductase | Enoylglutaryl-[acyl-carrier protein] methyl ester + H+ + Nicotinamide adenine dinucleotide phosphate - reduced → Glutaryl-[acyl-carrier protein] methyl ester + Nicotinamide adenine dinucleotide phosphate | cytosol | 1.3.1.10 | ECD_RS06765 | -
OPMEACPS: 3-Oxo-pimeloyl-[ACP] methyl ester synthase | Glutaryl-[acyl-carrier protein] methyl ester + H+ + Malonyl-[acyl-carrier protein] → Acyl carrier protein + CO2 + 3-Oxo-pimeloyl-[acyl-carrier protein] methyl ester | cytosol | - | ECD_RS11655 | -
OPMEACPR: 3-Oxo-pimeloyl-[ACP] methyl ester reductase | H+ + Nicotinamide adenine dinucleotide phosphate - reduced + 3-Oxo-pimeloyl-[acyl-carrier protein] methyl ester → 3-Hydroxypimeloyl-[acyl-carrier protein] methyl ester + Nicotinamide adenine dinucleotide phosphate | cytosol | - | fabG | -
OPMEACPD: 3-Oxo-pimeloyl-[ACP] methyl ester dehydratase | 3-Hydroxypimeloyl-[acyl-carrier protein] methyl ester → Enoylpimeloyl-[acyl-carrier protein] methyl ester + H2O | cytosol | 4.2.1.59 | ECD_RS00925 | -
EPMEACPR: Enoylpimeloyl-[ACP] methyl ester reductase | Enoylpimeloyl-[acyl-carrier protein] methyl ester + H+ + Nicotinamide adenine dinucleotide phosphate - reduced → Nicotinamide adenine dinucleotide phosphate + Pimeloyl-[acyl-carrier protein] methyl ester | cytosol | 1.3.1.10 | ECD_RS06765 | -
PMEACPE: Pimeloyl-[ACP] methyl ester esterase | H2O + Pimeloyl-[acyl-carrier protein] methyl ester → Methanol + Pimeloyl-[acyl-carrier protein] | cytosol | 3.1.1.85 | ECD_RS17030 | -
NADN: NAD nucleosidase | H2O + Nicotinamide adenine dinucleotide → ADPribose + H+ + Nicotinamide | cytosol | 3.5.1.-, 3.2.2.5, 3.2.2.6 | - | -
NNAM: Nicotinamidase | H2O + Nicotinamide → Nicotinate + Ammonium | cytosol | 3.5.1.19 | ECD_RS09120 | -
NADPPPS: NADP phosphatase | H2O + Nicotinamide adenine dinucleotide phosphate → Nicotinamide adenine dinucleotide + Phosphate | cytosol | 3.1.3.2, 3.1.3.-, 3.1.3.1 | - | -
OCTNLL: Octanoate non-lipoylated apo domain ligase | ATP + H+ + Octanoate (n-C8:0) → AMP + Octanoate (protein bound) + Diphosphate | cytosol | - | LplA | -
MOHMT: 3-methyl-2-oxobutanoate hydroxymethyltransferase | 3-Methyl-2-oxobutanoate + H2O + 5,10-Methylenetetrahydrofolate → 2-Dehydropantoate + 5,6,7,8-Tetrahydrofolate | cytosol | 2.1.2.11 | ECD_RS00695 | -
DPR: 2-dehydropantoate 2-reductase | 2-Dehydropantoate + H+ + Nicotinamide adenine dinucleotide phosphate - reduced → Nicotinamide adenine dinucleotide phosphate + (R)-Pantoate | cytosol | 1.1.1.169 | ECD_RS01955 or ECD_RS19095 | -
NADDP: NAD diphosphatase | H2O + Nicotinamide adenine dinucleotide → AMP + 2 H+ + NMN | cytosol | 3.6.1.22, 3.6.1.9 | nudC or ligA | -
NMNDA: Nicotinamide-nucleotide amidase | H2O + NMN → Ammonium + Nicotinate D-ribonucleotide | cytosol | 3.5.1.42 | - | -
NMNN: NMN nucleosidase | H2O + NMN → H+ + Nicotinamide + Alpha-D-Ribose 5-phosphate | cytosol | 3.2.2.14 | - | -
NMNAT: Nicotinamide-nucleotide adenylyltransferase | ATP + H+ + NMN → Nicotinamide adenine dinucleotide + Diphosphate | cytosol | 2.7.7.18, 2.7.7.1 | ECD_RS22525 or ECD_RS03075 | -
NADK: NAD kinase | ATP + Nicotinamide adenine dinucleotide → ADP + H+ + Nicotinamide adenine dinucleotide phosphate | cytosol | 2.7.1.23 | ppnK | -
NADS1: NAD synthase (nh3) | ATP + Deamino-NAD+ + Ammonium → AMP + H+ + Nicotinamide adenine dinucleotide + Diphosphate | cytosol | 6.3.5.1, 6.3.1.5 | ECD_RS08965 | -
PYDXNK: Pyridoxine kinase | ATP + Pyridoxine → ADP + H+ + Pyridoxine 5'-phosphate | cytosol | 2.7.1.35 | pdxK | -
TMK: Thiamine kinase | ATP + Thiamin → ADP + H+ + Thiamin monophosphate | cytosol | 2.7.1.89 | ECD_RS05870 | -
TYRL: Tyrosine lyase | S-Adenosyl-L-methionine + Nicotinamide adenine dinucleotide phosphate - reduced + L-Tyrosine → P-Cresol + 5'-Deoxyadenosine + Dehydroglycine + H+ + L-Methionine + Nicotinamide adenine dinucleotide phosphate | cytosol | 4.1.99.19 | ECD_RS20315 | -